MNXR184420: reaction in the MetaNetX namespace

Reaction: H(+) + (3E)-2-(2-carboxylatoethyl)-3-methyl-6-oxocyclohex-1-ene-1-carboxyl-CoA = (7aS)-7a-methyl-1,5-dioxo-2,3,5,6,7,7a-hexahydro-1H-indene-carboxyl-CoA + H2O
Mass and charge balanced.
EC numbers: 4.1.99

The same reaction in each source database:
- MetaCyc RXN-19798: (5R,7aS)-7a-methyl-1,5-dioxo-3,5,6,7-tetrahydro-2H-indene-4-carboxyl-CoA + H2O => (3R)-2-(2-carboxyethyl)-3-methyl-6-oxocyclohex-1-ene-1-carboxyl-CoA + H+
- Rhea 66360: (7aS)-7a-methyl-1,5-dioxo-2,3,5,6,7,7a-hexahydro-1H-indene-carboxyl-CoA + H2O = (3E)-2-(2-carboxylatoethyl)-3-methyl-6-oxocyclohex-1-ene-1-carboxyl-CoA + H(+)
- ModelSEED rxn42102: H2O + (5R,7aS)-7a-methyl-1,5-dioxo-3,5,6,7-tetrahydro-2H-indene-4-carboxyl-CoA = H+ + (3R)-2-(2-carboxyethyl)-3-methyl-6-oxocyclohex-1-ene-1-carboxyl-CoA
